SLC27A2 (Homo sapiens): relations recorded in Recon X (part 2 of 2)
Pathway Commons derived these pairs by rule from the database's reactions. Any PMIDs belong to those reactions, and may not test the pair.

SLC27A2 catalyses a step that precedes the step catalysed by AACS [PMID 10843999, 11591435, 12623130, 16357361, 16868315, 17495600 and 1 more]; ABCD1 [PMID 16357361, 16868315, 17495600, 17901542, 18854420]; ABCD2 [PMID 16357361, 16868315, 17495600, 17901542, 18854420]; ABCD3 [PMID 11356164, 11591435]; ACAA1 [PMID 1679347, 3821403, 7487879, 7649996, 7775433, 7876265 and 32 more]; ACAA2 [PMID 8584017, 9784915, 10479480]; ACADM [PMID 8943006, 11356170]; ACAT1 [PMID 8584017, 9784915, 10479480]; ACAT2 [PMID 8584017, 9784915, 10479480]; ACLY [PMID 2295639]; ACOT12 [PMID 238571, 2901103, 10843999, 14086739]; ACOT4 [PMID 9153233, 9784915, 10092594, 10479480, 10578051, 10675551 and 10 more]; ACOT6 [PMID 9153233, 10092594, 10479480, 10578051, 10817395, 10944470 and 7 more]; ACOT8 [PMID 1121274, 3746130, 6378901, 9153233, 9784915, 10092594 and 14 more]; ACOX1 [PMID 1047780, 3821403, 7649996, 7876265, 8973539, 9271077 and 25 more]; ACOX2 [PMID 7649996, 8387517, 9271077, 9784915, 9862787, 10198260 and 4 more]; ACOX3 [PMID 1047780, 1679347, 7487879, 7649996, 8188243, 8973539 and 17 more]; ACP2 [PMID 3741411, 6884990, 10884298, 12239217, 12543708, 15026425]; ACP3 [PMID 3741411, 6884990, 10884298, 12239217, 12543708, 15026425]; ACP5 [PMID 3741411, 6884990, 10884298, 12239217, 12543708, 15026425]; ACP6 [PMID 3741411, 6884990, 10884298, 12239217, 12543708, 15026425]; ACSBG2 [PMID 16868315, 17762044]; ACSL1 [PMID 1531127, 9784915, 10198260, 10479480, 10675551, 11060359 and 10 more]; ACSL3 [PMID 1531127, 9784915, 10198260, 10479480, 10675551, 11060359 and 8 more]; ACSL4 [PMID 9784915, 10198260, 10479480, 10675551, 11060359, 11356164 and 7 more].
SLC27A2 catalyses a step that precedes the step catalysed by ACSL5 [PMID 1531127, 9784915, 10198260, 10479480, 10675551, 11060359 and 4 more]; ACSS2 [PMID 10843999, 12623130]; AK1 [PMID 10198260, 11591435, 16357361, 16868315, 17495600, 17901542 and 1 more]; AK5 [PMID 9434148, 10198260, 10215863, 11591435, 16357361, 16868315 and 3 more]; AK7 [PMID 10198260, 11591435, 16357361, 16868315, 17495600, 17901542 and 1 more]; ALDH1A3 [PMID 6884990, 11579996, 11591435, 11946484, 12810727, 16357361 and 3 more]; ALDH3A1 [PMID 6884990, 9784915, 9799565, 9862787, 11368003, 11579996 and 7 more]; ALDH3A2 [PMID 9784915, 9799565, 9862787, 11368003]; ALDH3B1 [PMID 6884990, 11579996, 11591435, 11946484, 12810727, 16357361 and 3 more]; ALDH3B2 [PMID 6884990, 11579996, 11591435, 11946484, 12810727, 16357361 and 3 more]; ALDOB [PMID 1735445, 1988962, 2355017, 6361812, 7892212, 9784915 and 5 more]; ALDOC [PMID 1735445, 1988962, 2355017, 6361812, 7892212, 9784915 and 5 more]; ALPG [PMID 3741411, 6884990, 10884298, 12239217, 12543708, 15026425]; ALPI [PMID 3741411, 6884990, 10884298, 12239217, 12543708, 15026425]; ALPL [PMID 3741411, 6884990, 10884298, 12239217, 12543708, 15026425]; ALPP [PMID 3741411, 6884990, 10884298, 12239217, 12543708, 15026425]; AMACR [PMID 7649182, 10198260, 10479480, 11060344, 11060359, 11356164]; AMPD1 [PMID 1400401, 1429593, 2345176, 9857047, 10198260, 10479480 and 9 more]; AMPD2 [PMID 1400401, 1429593, 2345176, 7646062, 9857047, 10198260 and 11 more]; AMPD3 [PMID 1400401, 1429593, 2345176, 9857047, 10198260, 10479480 and 9 more]; AOX1 [PMID 131802, 1810251, 7061426, 7150652, 8717435, 16906315]; ATP1A1 [PMID 8833915, 9159180, 10456317, 10479480, 12856180, 15522816]; ATP1A2 [PMID 8833915, 9159180, 10456317, 10479480, 12856180, 15522816]; ATP1A3 [PMID 8833915, 9159180, 10456317, 10479480, 12856180, 15522816]; ATP1A4 [PMID 8833915, 9159180, 10456317, 10479480, 12856180, 15522816].
SLC27A2 catalyses a step that precedes the step catalysed by ATP1B1 [PMID 8833915, 9159180, 10456317, 10479480, 12856180, 15522816]; ATP1B2 [PMID 8833915, 9159180, 10456317, 10479480, 12856180, 15522816]; ATP1B3 [PMID 8833915, 9159180, 10456317, 10479480, 12856180, 15522816]; ATP1B4 [PMID 8833915, 9159180, 10456317, 10479480, 12856180, 15522816]; BAAT [PMID 9153233, 9784915, 10092594, 10198260, 10479480, 10578051 and 20 more]; CFAP410 [PMID 1735445, 1988962, 2355017, 6361812, 7892212, 9784915 and 1 more]; CHAT [PMID 10861222]; CLTRN [PMID 10479480, 12856180, 15522816, 15632147, 18195088, 18400692 and 2 more]; CPT1A [PMID 44, 3955080, 7551818, 7977144, 8214594, 8491807 and 33 more]; CPT1B [PMID 44, 3955080, 7551818, 7977144, 8214594, 8491807 and 34 more]; CPT1C [PMID 44, 3955080, 7551818, 7977144, 8214594, 8491807 and 33 more]; CPT2 [PMID 44, 1528846, 3955080, 7551818, 7977144, 8214594 and 34 more]; CRAT [PMID 3759988, 7654220, 7829107, 9784915, 10479480, 10675551 and 5 more]; CROT [PMID 2005, 7829107, 9784915, 10479480, 10675551, 11060359 and 5 more]; CYP1A2 [PMID 9694844, 9784915]; CYP1B1 [PMID 9694844, 9784915]; CYP2A13 [PMID 9694844, 9784915]; CYP2A6 [PMID 9694844, 9784915]; CYP2B6 [PMID 9694844, 9784915]; CYP2C18 [PMID 9694844, 9784915]; CYP2C9 [PMID 9694844, 9784915]; CYP2D6 [PMID 9694844, 9784915]; CYP2E1 [PMID 9694844, 9784915]; CYP2F1 [PMID 9694844, 9784915]; CYP2J2 [PMID 9694844, 9784915].
SLC27A2 catalyses a step that precedes the step catalysed by CYP2S1 [PMID 9694844, 9784915]; CYP3A4 [PMID 9694844, 9784915]; CYP3A43 [PMID 9694844, 9784915]; CYP3A7 [PMID 9694844, 9784915]; CYP4B1 [PMID 9694844, 9784915]; CYP4F11 [PMID 9694844, 9784915]; CYP4F12 [PMID 9694844, 9784915]; CYP4F2 [PMID 8244977, 9784915, 9862787]; CYP4F22 [PMID 8244977, 9784915, 9862787]; CYP4F3 [PMID 8244977, 9784915, 9862787]; CYP4F8 [PMID 9694844, 9784915]; CYP4X1 [PMID 9694844, 9784915]; CYP4Z1 [PMID 9694844, 9784915]; DHRS4 [PMID 8244977, 8847485, 9784915, 9862787]; EHHADH [PMID 1679347, 7487879, 8188243, 9784915, 10198260, 10479480 and 7 more]; ELOVL1 [PMID 9784915, 10479480, 10970790]; ENPP1 [PMID 3741411, 6884990, 10884298, 12239217, 12543708, 15026425]; FASN [PMID 9759482, 9784915, 10198260, 10479480, 10675551, 11060359 and 11 more]; G6PD [PMID 4382012, 7061426, 7150652, 8717435, 13575411, 16906315]; GLYCTK [PMID 4561013, 12815048]; GPD2 [PMID 1924964, 2009071, 2884217, 7341659, 10843999, 11591435 and 4 more]; GPI [PMID 2241164, 7061426, 7150652, 8530082, 8717435, 16906315 and 1 more]; HADHB [PMID 8584017, 9784915, 10479480]; HSD17B4 [PMID 1679347, 3821403, 7487879, 7876265, 8188243, 9784915 and 21 more]; IDH1 [PMID 1735445, 1988962, 2355017, 6361812, 7892212, 9784915 and 1 more].
SLC27A2 catalyses a step that precedes the step catalysed by IDH2 [PMID 1735445, 1988962, 2355017, 6361812, 7892212, 9784915 and 1 more]; ISYNA1 [PMID 7061426, 7150652, 8717435, 12941308, 16906315]; ITPA [PMID 1735445, 1988962, 2355017, 6361812, 7892212, 9784915 and 3 more]; IVD [PMID 8943006, 11356170]; LEFTY1 [PMID 438652, 6173037, 10749848, 10884298, 11591435, 15026425 and 4 more]; MARK1 [PMID 1735445, 1988962, 2355017, 6361812, 7892212, 9784915 and 1 more]; MYO5B [PMID 8584017, 9784915, 10479480]; NME1 [PMID 1735445, 1988962, 2355017, 6361812, 7061426, 7150652 and 5 more]; NME1-NME2 [PMID 1735445, 1988962, 2355017, 6361812, 7892212, 9784915 and 1 more]; NME2 [PMID 1735445, 1988962, 2355017, 6361812, 7061426, 7150652 and 5 more]; NME3 [PMID 1735445, 1988962, 2355017, 6361812, 7061426, 7150652 and 5 more]; NME4 [PMID 1735445, 1988962, 2355017, 6361812, 7892212, 9784915 and 1 more]; NME5 [PMID 1735445, 1988962, 2355017, 6361812, 7892212, 9784915 and 1 more]; NME6 [PMID 1735445, 1988962, 2355017, 6361812, 7061426, 7150652 and 5 more]; NME7 [PMID 1735445, 1988962, 2355017, 6361812, 7892212, 9784915 and 1 more]; NT5C2 [PMID 10198260, 11133996, 11591435, 16357361, 16868315, 17495600 and 2 more]; NUDT12 [PMID 3741411, 6884990, 10198260, 10884298, 12239217, 12543708 and 2 more]; OXSM [PMID 9759482, 9784915, 10198260, 10479480, 10675551, 11060359 and 9 more]; PFKL [PMID 1735445, 1988962, 2355017, 6361812, 7892212, 9784915 and 1 more]; PFKM [PMID 1735445, 1988962, 2355017, 6361812, 7892212, 9784915 and 1 more]; PFKP [PMID 1735445, 1988962, 2355017, 6361812, 7892212, 9784915 and 1 more]; PGM1 [PMID 4829444, 7061426, 7150652, 8717435, 16906315]; PGM2 [PMID 4829444, 7061426, 7150652, 8717435, 16906315]; PHYH [PMID 8954107, 9326940, 10198260, 10767344, 11356164, 11555634 and 3 more]; PKLR [PMID 1735445, 1988962, 2355017, 6361812, 7892212, 9784915 and 1 more].
SLC27A2 catalyses a step that precedes the step catalysed by PKM [PMID 1735445, 1988962, 2355017, 6361812, 7892212, 9784915 and 1 more]; PPCDC [PMID 438652, 6173037, 9784915, 10479480, 10749848, 10884298 and 1 more]; PRPS1 [PMID 11591435, 16357361, 16868315, 17495600, 17901542]; PRPS2 [PMID 11591435, 16357361, 16868315, 17495600, 17901542]; PTGS1 [PMID 9784915, 10479480, 11034610]; PTGS2 [PMID 9784915, 10479480, 11034610]; PYCR1 [PMID 438652, 6173037, 10749848, 10884298, 11591435, 15026425 and 4 more]; PYCR2 [PMID 438652, 6173037, 10749848, 10884298, 11591435, 15026425 and 4 more]; PYCR3 [PMID 438652, 6173037, 10749848, 10884298, 11591435, 15026425 and 4 more]; RRM1 [PMID 1324004, 2206910, 10479480, 12719981, 12856180, 14722772 and 5 more]; RRM2 [PMID 1324004, 2206910, 10479480, 12719981, 12856180, 14722772 and 5 more]; RRM2B [PMID 1324004, 2206910, 10479480, 12719981, 12856180, 14722772 and 5 more]; SCP2 [PMID 1703300, 9784915, 10479480, 10675551, 10706581, 11060359 and 3 more]; SLC10A2 [PMID 6469982, 7592981, 8132774, 9109432, 10479480, 12851823 and 3 more]; SLC12A1 [PMID 7629105, 8640224, 10479480, 10617769, 12657561, 12739168 and 2 more]; SLC12A3 [PMID 8528245, 8670281, 8812482, 10479480, 12739168, 12856180 and 1 more]; SLC13A1 [PMID 10479480, 10811962, 11161786, 12856180, 15522816]; SLC13A2 [PMID 8946005, 8967342, 10479480, 12177002, 12445824, 12856180 and 1 more]; SLC13A3 [PMID 10099705, 10479480, 10794676, 12856180, 15522816]; SLC13A4 [PMID 10479480, 10535998, 12856180, 15522816, 15607730]; SLC13A5 [PMID 8946005, 8967342, 10479480, 12177002, 12445824, 12856180 and 1 more]; SLC17A1 [PMID 8815811, 10479480, 12750889, 12759754, 12811560, 12856180 and 1 more]; SLC17A2 [PMID 8815811, 10479480, 12750889, 12759754, 12811560, 12856180 and 1 more]; SLC17A3 [PMID 8815811, 10479480, 12750889, 12759754, 12811560, 12856180 and 1 more]; SLC17A4 [PMID 8815811, 10479480, 12750889, 12759754, 12811560, 12856180 and 1 more].
SLC27A2 catalyses a step that precedes the step catalysed by SLC1A1 [PMID 10479480, 12856180, 14530974, 15522816]; SLC1A2 [PMID 10479480, 12856180, 14530974, 15522816]; SLC1A4 [PMID 10479480, 11824937, 12856180, 14502423, 14530974, 15522816]; SLC1A5 [PMID 10479480, 12856180, 14530974, 15522816]; SLC1A6 [PMID 10479480, 12856180, 14530974, 15522816]; SLC1A7 [PMID 10479480, 12856180, 14530974, 15522816]; SLC20A1 [PMID 8815811, 10479480, 12750889, 12759754, 12811560, 12856180 and 1 more]; SLC22A5 [PMID 10479480, 10747860, 10891391, 10930503, 11133652, 11325958 and 4 more]; SLC23A1 [PMID 10471399, 10479480, 10556483, 10556521, 10631088, 11396616 and 5 more]; SLC24A2 [PMID 9478004, 10479480, 10484410, 10662833, 11294880, 12379639 and 3 more]; SLC24A3 [PMID 9478004, 10479480, 10484410, 10662833, 11294880, 12379639 and 3 more]; SLC25A16 [PMID 14598172]; SLC25A20 [PMID 10479480, 10823827, 12856180, 15522816]; SLC27A3 [PMID 9878842, 10479480, 12856180, 15522816, 16357361, 16868315 and 2 more]; SLC27A4 [PMID 9, 2009, 9878842, 10479480, 10518211, 12856180 and 6 more]; SLC27A5 [PMID 6639941, 9784915, 10479480, 12856180, 15522816, 16357361 and 3 more]; SLC27A6 [PMID 16357361, 16868315, 17495600, 17901542]; SLC28A2 [PMID 10479480, 12856180, 12856181, 15522816]; SLC28A3 [PMID 10479480, 12856180, 12856181, 15522816]; SLC34A2 [PMID 8815811, 10479480, 12750889, 12759754, 12811560, 12856180 and 1 more]; SLC34A3 [PMID 8815811, 10479480, 12750889, 12759754, 12811560, 12856180 and 1 more]; SLC38A1 [PMID 1348489, 1376926, 7534987, 8954799, 10391915, 10479480 and 12 more]; SLC38A2 [PMID 1348489, 7534987, 8954799, 10479480, 10747860, 10891391 and 10 more]; SLC38A3 [PMID 10479480, 10823827, 12845534, 12856180, 15522816, 18195088]; SLC38A4 [PMID 1348489, 1376926, 7534987, 8954799, 10391915, 10479480 and 12 more].
SLC27A2 catalyses a step that precedes the step catalysed by SLC38A5 [PMID 10479480, 10823827, 12845534, 12856180, 15522816, 18195088]; SLC3A1 [PMID 10479480, 12856180, 14770310, 15522816]; SLC3A2 [PMID 1348489, 1376926, 7534987, 8954799, 10391915, 10479480 and 12 more]; SLC4A10 [PMID 10479480, 12856180, 14722772, 15522816]; SLC4A7 [PMID 10479480, 10993873, 11875267, 12856180, 14722772, 15522816]; SLC4A8 [PMID 10479480, 12856180, 14722772, 15522816]; SLC5A1 [PMID 1372904, 2490366, 7537337, 7789985, 8063771, 8559252 and 13 more]; SLC5A10 [PMID 1372904, 1415574, 7537337, 7789985, 8282810, 10479480 and 6 more]; SLC5A11 [PMID 1372904, 7537337, 7789985, 10479480, 12039040, 12133831 and 4 more]; SLC5A12 [PMID 1372904, 1415574, 7537337, 7789985, 8282810, 10479480 and 6 more]; SLC5A2 [PMID 1372904, 1415574, 7537337, 7789985, 8282810, 10479480 and 6 more]; SLC5A3 [PMID 1372904, 1415574, 2490366, 7537337, 7789985, 8063771 and 17 more]; SLC5A5 [PMID 1372904, 2490366, 7537337, 7789985, 8063771, 8559252 and 11 more]; SLC5A7 [PMID 10479480, 11027560, 11068039, 12675135, 12856180, 15522816]; SLC5A9 [PMID 1372904, 1415574, 7537337, 7789985, 8282810, 10479480 and 7 more]; SLC6A1 [PMID 10479480, 12719981, 12856180, 15522816]; SLC6A11 [PMID 10479480, 12719981, 12856180, 15522816]; SLC6A12 [PMID 10479480, 12719981, 12856180, 15522816]; SLC6A13 [PMID 10479480, 12719981, 12856180, 15522816]; SLC6A14 [PMID 1348489, 1376926, 7534987, 8954799, 10391915, 10479480 and 15 more]; SLC6A2 [PMID 10479480, 12719981, 12856180, 15522816]; SLC6A20 [PMID 10479480, 12856180, 15522816, 15632147, 18195088, 18400692 and 2 more]; SLC6A3 [PMID 10479480, 12719981, 12856180, 15522816]; SLC6A4 [PMID 10479480, 12719981, 12856180, 15522816]; SLC6A5 [PMID 10479480, 12719981, 12856180, 15522816].
SLC27A2 catalyses a step that precedes the step catalysed by SLC6A6 [PMID 1324004, 2206910, 8010975, 10479480, 12719981, 12856180 and 5 more]; SLC6A7 [PMID 10479480, 12719981, 12856180, 15522816]; SLC6A8 [PMID 10479480, 12719981, 12856180, 15522816]; SLC7A1 [PMID 1348489, 1376926, 7534987, 8954799, 10391915, 10479480 and 12 more]; SLC7A2 [PMID 1348489, 1376926, 7534987, 8954799, 10391915, 10479480 and 12 more]; SLC7A3 [PMID 1348489, 1376926, 7534987, 8954799, 10391915, 10479480 and 12 more]; SLC7A5 [PMID 10479480, 12856180, 14770309, 14770310, 15522816]; SLC7A6 [PMID 10479480, 11546643, 12856180, 14770309, 14770310, 15522816 and 1 more]; SLC7A7 [PMID 10479480, 11546643, 12856180, 14770310, 15522816, 18195088]; SLC7A9 [PMID 10479480, 12811560, 12856180, 15522816]; SLC8A2 [PMID 2484986, 10479480, 12406570, 12856180, 15522816]; SLC9A1 [PMID 2536298, 2581505, 7631746, 7759094, 8199403, 8595899 and 6 more]; SLC9A2 [PMID 2536298, 2581505, 7631746, 7759094, 8199403, 8595899 and 6 more]; SLC9A3 [PMID 2536298, 2581505, 7631746, 7759094, 8199403, 8595899 and 6 more]; SLC9A4 [PMID 2536298, 2581505, 7631746, 7759094, 8199403, 8595899 and 6 more]; SLC9A7 [PMID 10479480, 11279194, 12856180, 15522816, 15522866]; SLC9A8 [PMID 10479480, 11279194, 12856180, 15522816, 15522866]; TUBA8 [PMID 3821403, 7876265, 9784915, 9827430, 10479480, 10675551 and 14 more].
SLC27A2 controls consumption of 20-carboxyleukotriene E4 [PMID 9784915]; 3alpha,7alpha,12alpha-trihydroxy-5beta-cholestan-26-oic acid [PMID 10479480, 10749848, 11980911]; 3alpha,7alpha-dihydroxy-5beta-cholestan-26-oic acid [PMID 10479480, 10749848, 11980911]; D-glucopyranose [PMID 7061426, 7150652, 8717435, 16906315]; ITP(3-) [PMID 7061426, 7150652, 8717435, 16906315]; adenosine 5'-monophosphate [PMID 9784915, 10479480, 10675551, 11060359, 11356164, 11707336]; alpha-linolenate [PMID 9784915, 10479480]; alpha-linolenoyl-CoA [PMID 9784915, 10479480]; coenzyme A(4-) [PMID 9784915, 10198260, 10479480, 10675551, 10749848, 11060359 and 10 more]; linoleate [PMID 9784915, 10479480, 10675551, 11707336]; palmitoleate [PMID 9784915, 10479480]; palmitoleoyl-CoA(4-) [PMID 9784915, 10479480]; phytanate [PMID 11591435]; phytanoyl-CoA(4-); pristanic acid [PMID 10198260, 11591435]; trans-vaccenate(1-) [PMID 16357361, 16868315, 17495600, 17901542].
SLC27A2 controls production of (25R)-3alpha,7alpha,12alpha-trihydroxy-5beta-cholestan-26-oyl-CoA(4-); 20-carboxyleukotriene E4 [PMID 9784915]; 3alpha,7alpha-dihydroxy-5beta-cholestan-26-oyl-CoA [PMID 10479480, 10749848, 11980911]; D-glucopyranose 6-phosphate(2-) [PMID 7061426, 7150652, 8717435, 16906315]; IDP(3-) [PMID 7061426, 7150652, 8717435, 16906315]; adenosine 5'-monophosphate [PMID 9784915, 10198260, 10479480, 10675551, 11060359, 11356164 and 6 more]; alpha-linolenate [PMID 9784915, 10479480]; alpha-linolenoyl-CoA [PMID 9784915, 10479480]; coenzyme A(4-) [PMID 9784915, 10479480, 10675551, 11060359, 11356164, 11707336]; linoleate [PMID 9784915, 10479480, 10675551, 11707336]; palmitoleate [PMID 9784915, 10479480]; palmitoleoyl-CoA(4-) [PMID 9784915, 10479480]; phytanate; phytanoyl-CoA(4-) [PMID 11591435]; pristanoyl-CoA [PMID 10198260, 11591435].
SLC27A2 controls transport of the chemical (15Z)-tetracosenoate [PMID 10479480, 12856180, 15522816]; Sodium [PMID 10479480, 12856180, 15522816]; all-cis-docosa-7,10,13,16-tetraenoic acid [PMID 10479480, 12856180, 15522816]; docosahexaenoic acid [PMID 10479480, 12856180, 15522816]; tetracosanoate [PMID 10479480, 12856180, 15522816].